Regulator: RGM1
Species: Saccharomyces cerevisiae S288C
Database: Saccharomyces Genome Database
Regulator gene: YMR182C, Rgm1p

Targets (40):
- YNCB0013W (tQ(UUG)B), tRNA-Gln: microarray RNA expression level
- YRO2 (YBR054W), Yro2p: microarray RNA expression level
- GLK1 (YCL040W), glucokinase: microarray RNA expression level
- YCL042W, uncharacterized protein: microarray RNA expression level
- HSP30 (YCR021C), Hsp30p: microarray RNA expression level
- GYP7 (YDL234C), GTPase-activating protein GYP7: microarray RNA expression level
- PST1 (YDR055W), Pst1p: microarray RNA expression level
- TPS2 (YDR074W), trehalose-phosphatase TPS2: microarray RNA expression level
- RGI1 (YER067W), Rgi1p: microarray RNA expression level
- SPI1 (YER150W), Spi1p: microarray RNA expression level
- GSY1 (YFR015C), glycogen (starch) synthase GSY1: microarray RNA expression level
- IGD1 (YFR017C), Igd1p: microarray RNA expression level
- STF2 (YGR008C), ATPase-stabilizing factor family protein: microarray RNA expression level
- TPO2 (YGR138C), spermine transporter: microarray RNA expression level
- SOL4 (YGR248W), 6-phosphogluconolactonase SOL4: microarray RNA expression level
- RIE1 (YGR250C), Rie1p: microarray RNA expression level
- AIM17 (YHL021C), Aim17p: microarray RNA expression level
- NRE1 (YIR035C), sepiapterin reductase family protein: microarray RNA expression level
- NET1 (YJL076W), Net1p: microarray RNA expression level
- HSP104 (YLL026W), chaperone ATPase HSP104: microarray RNA expression level
- YPS1 (YLR120C), aspartyl protease: microarray RNA expression level
- TFS1 (YLR178C), Tfs1p: microarray RNA expression level
- NCW2 (YLR194C), Ncw2p: microarray RNA expression level
- YLR297W, uncharacterized protein: microarray RNA expression level
- TMA10 (YLR327C), Tma10p: microarray RNA expression level
- TSL1 (YML100W), trehalose 6-phosphate synthase/phosphatase complex subunit: microarray RNA expression level
- MSC1 (YML128C), double-strand break repair enhancer MSC1: microarray RNA expression level
- YPK2 (YMR104C), putative protein kinase YPK2: microarray RNA expression level
- PGM2 (YMR105C), phosphoglucomutase PGM2: microarray RNA expression level
- YMR181C, uncharacterized protein: microarray RNA expression level
- GAD1 (YMR250W), glutamate decarboxylase GAD1: microarray RNA expression level
- DIA1 (YMR316W), Dia1p: microarray RNA expression level
- YGP1 (YNL160W), Ygp1p: microarray RNA expression level
- CHS1 (YNL192W), chitin synthase CHS1: microarray RNA expression level
- YNL324W: microarray RNA expression level
- CMK2 (YOL016C), calmodulin-dependent protein kinase CMK2: microarray RNA expression level
- AKR2 (YOR034C), putative palmitoyltransferase AKR2: microarray RNA expression level
- TPO4 (YOR273C), Tpo4p: microarray RNA expression level
- CIP1 (YPL014W), Cip1p: microarray RNA expression level
- CLB2 (YPR119W), B-type cyclin CLB2: microarray RNA expression level
